Organism: Burkholderia mallei (strain NCTC 10247)

Sub-pathway: CoA from (R)-pantothenate
Step 1 of 5: Type III pantothenate kinase, gene coaX (BMA10247_3205), UniProt A3MR36, EC 2.7.1.33
  (R)-pantothenate + ATP = (R)-4'-phosphopantothenate + ADP + H(+) [RHEA:16373]
  Cofactors: NH4(+), K(+)
  Location: Cytoplasm
  Function: Catalyzes the phosphorylation of pantothenate (Pan), the first step in CoA biosynthesis.
  Evidence for the pathway: by sequence model
Step 4 of 5: Phosphopantetheine adenylyltransferase, gene coaD (BMA10247_2925), UniProt A3MQB0, EC 2.7.7.3
  (R)-4'-phosphopantetheine + ATP + H(+) = 3'-dephospho-CoA + diphosphate [RHEA:19801]
  Cofactors: Mg(2+)
  Location: Cytoplasm
  Function: Reversibly transfers an adenylyl group from ATP to 4'-phosphopantetheine, yielding dephospho-CoA (dPCoA) and pyrophosphate.
  Evidence for the pathway: by sequence model

Pathway: coenzyme A biosynthesis (cofactor biosynthesis) in Burkholderia mallei (strain NCTC 10247).
